SLC37A4: innate immunity interactions
Curated in InnateDB. Organism: Homo sapiens.

SLC37A4 interacts with HNF4A (physical association; SLC37A4 dna). chromatin immunoprecipitation assays, hepatocyte, liver, PMID 14988562